A drug

## Properties
* Formula: C23H27N5O7S
* Exact mass: 517.1631
* Mol weight: 517.56

## Efficacy
* Antibacterial, Cell wall biosynthesis inhibitor

## Targets
* penicillin binding protein

## Pathways of the targets
* Peptidoglycan biosynthesis (ko00550)

## Class
* Antibacterial
* DG01710  beta-Lactam antibiotic
* DG01713  Penicillin skeleton group
* DG01480  Penicillin
* DG01780  Extended spectrum penicillin

This drug is Piperacillin (INN).
KEGG drug D08380
Also called: Peracin (TN)

## Classification
* Anatomical Therapeutic Chemical (ATC) classification > J ANTIINFECTIVES FOR SYSTEMIC USE > J01 ANTIBACTERIALS FOR SYSTEMIC USE > J01C BETA-LACTAM ANTIBACTERIALS, PENICILLINS > J01CA Penicillins with extended spectrum > J01CA12 Piperacillin
* Drug groups > Antibacterial > DG01710  beta-Lactam antibiotic > DG01713  Penicillin skeleton group > DG01480  Penicillin > DG00526  Piperacillin
* Drug groups > Antibacterial > DG01780  Extended spectrum penicillin > DG00526  Piperacillin
* Antimicrobials > Antibacterials > Cell wall biosynthesis inhibitor, beta-lactam > Extended spectrum penicillin

## Comment
* Same as: C14034
* ATC code: J01CA12
* Chemical structure group: DG00526
* Product (DG00526): D00466<JP>
* Product (mixture): D02505<JP/US>

## Cross-references
* CAS: 61477-96-1
* PubChem: 96025066
* PDB-CCD: WPP[PDBj]
* LigandBox: D08380
* NIKKAJI: J18.442J
